A compound

## Properties
- Formula: C4H7N2O6PR2

## Reactions
- this compound + H2O <=> [3-Methyl-2-oxobutanoate dehydrogenase (2-methylpropanoyl-transferring)] + Orthophosphate (R03515, EC 3.1.3.52)
- ATP + [3-Methyl-2-oxobutanoate dehydrogenase (2-methylpropanoyl-transferring)] <=> ADP + this compound (R03516, EC 2.7.11.4)

This compound is [3-Methyl-2-oxobutanoate dehydrogenase (2-methylpropanoyl-transferring)] phosphate.
KEGG compound C01308
Also called: [3-Methyl-2-oxobutanoate dehydrogenase (lipoamide)] phosphate

## Comment
- Generic compound in reaction hierarchy
- 3-Methyl-2-oxobutanoate dehydrogenase (ec 1.2.4.4) is inactivated by phosphorylation.
- See

## Cross-references
- PubChem: 4524
